Regulon: STP2 regulon (part 3 of 6)
Species: Candida albicans SC5314
Database: YEASTRACT+
Systematic name: C1_13350W_A
Product: Stp2p
Targets: 6019 genes: 0 with DNA binding evidence, 6019 with expression evidence, 0 with both
Sign: positive means that the factor raises the gene's expression

C2_00650W_A, C2_00690W_A, C2_00750W_A, C2_00760C_A, C2_00770W_A, C2_00900W_A, C2_01250W_A, C2_01440C_A, C2_01450C_A, C2_01540W_A, C2_01660C_A, C2_01690W_A, C2_01760C_A, C2_01870C_A, C2_01920C_A, C2_02040W_A, C2_02080W_A, ZRC1, C2_02310W_A, C2_02390W_A, C2_02530W_A, C2_02570W_A, BNA32, C2_02650C_A, C2_02800W_A,
C2_03140C_A, C2_03150C_A, C2_03500W_A, C2_03530W_A, C2_03570C_A, MNN42, C2_03700W_A, C2_03780C_A, C2_04000C_A, C2_04070C_A, C2_04090W_A, C2_04170C_A, C2_04180C_A, RIM111, C2_04300C_A, C2_04450W_A, C2_04670W_A, C2_04740C_A, C2_04750W_A, C2_04830W_A, C2_05060C_A, C2_05130W_A, C2_05170W_A, ECS2, C2_05570C_A,
C2_05760C_A, C2_05900W_A, C2_06260W_A, YHC1, C2_06560W_A, C2_06570C_A, C2_06610C_A, C2_06630C_A, C2_06710W_A, C2_06790W_A, C2_06920C_A, C2_06930C_A, C2_07080C_A, C2_07200W_A, C2_07240C_A, C2_07390C_A, C2_07540W_A, C2_07630C_A, C2_07700C_A, C2_07720C_A, C2_07910C_A, C2_08100W_A, C2_08170W_A, C2_08260W_A, C2_08340C_A,
C2_08350C_A, C2_08390W_A, C2_08510W_A, C2_08580W_A, C2_08620W_A, C2_08630C_A, C2_08690C_A, C2_08700C_A, C2_08900W_A, C2_08910C_A, C2_08920W_A, C2_09070C_A, C2_09710C_A, C2_09810C_A, C2_09850C_A, C2_09970C_A, C2_09980W_A, C2_10070W_A, ECS1, C2_10300C_A, C2_10330C_A, C2_10600W_A, C2_10830W_A, C2_10870W_A, C3_00010C_A,
C3_00030C_A, C3_00050C_A, C3_00130C_A, C3_00140W_A, C3_00150W_A, C3_00160C_A, C3_00170C_A, C3_00190W_A, C3_00380C_A, C3_00400C_A, C3_00620C_A, C3_00630W_A, C3_00910W_A, C3_01060W_A, C3_01070C_A, C3_01230C_A, C3_01280W_A, C3_01420C_A, C3_01510W_A, C3_01590W_A, C3_01900C_A, C3_01950C_A, C3_01970C_A, C3_02060W_A, C3_02070C_A,
C3_02080W_A, C3_02090C_A, C3_02120W_A, C3_02260C_A, C3_02270W_A, C3_02330C_A, C3_02410C_A, C3_02570W_A, C3_02620C_A, C3_02660W_A, C3_02720W_A, C3_02750W_A, C3_02770C_A, C3_02790W_A, NSG2, C3_02890C_A, C3_02900W_A, C3_02920W_A, C3_02930W_A, C3_02990C_A, C3_03230C_A, C3_03340C_A, C3_03380W_A, C3_03470W_A, C3_03690W_A,
C3_03920W_A, C3_03980C_A, C3_04190W_A, C3_04330C_A, C3_04350C_A, C3_04450C_A, C3_04540C_A, C3_04590W_A, C3_04620C_A, C3_04630W_A, C3_04720C_A, C3_04740C_A, C3_04750W_A, C3_04870W_A, C3_04920C_A, C3_05060W_A, C3_05360C_A, C3_05640W_A, C3_05760W_A, C3_05790C_A, HAL3, C3_05990C_A, C3_06040W_A, C3_06280W_A, C3_06290W_A,
C3_06490W_A, C3_06660C_A, C3_06670C_A, C3_06710W_A, C3_06730W_A, C3_06750W_A, C3_06920W_A, C3_06940W_A, C3_06950W_A, C3_07030C_A, C3_07050W_A, C3_07070C_A, C3_07120W_A, DRS2, C3_07430W_A, EVP1, C3_07580W_A, C3_07820W_A, C3_07840C_A, C3_07850W_A, C3_07920W_A, C3_07940W_A, VMA6, C4_00030C_A, C4_00060W_A,
C4_00070C_A, C4_00080C_A, C4_00190W_A, C4_00290C_A, C4_00680W_A, C4_00850C_A, C4_00860C_A, C4_00950C_A, SMF11, C4_01140C_A, C4_01220C_A, C4_01230C_A, C4_01240C_A, C4_01290W_A, C4_01300W_A, C4_01340W_A, C4_01420W_A, C4_01760W_A, ATG11, C4_01800W_A, C4_01860C_A, C4_01970W_A, C4_02040W_A, C4_02080W_A, C4_02150C_A,
C4_02170C_A, C4_02190C_A, C4_02200C_A, C4_02210W_A, HQD2, C4_02330C_A, C4_02340W_A, C4_02400C_A, C4_02660W_A, C4_02860W_A, C4_03090W_A, DNF3, C4_03230C_A, C4_03370C_A, C4_03400W_A, C4_03460C_A, C4_03480C_A, C4_03580W_A, C4_03710C_A, C4_03860C_A, C4_03880W_A, C4_03950C_A, C4_03960W_A, C4_04180C_A, C4_04190C_A,
C4_04200C_A, C4_04230W_A, C4_04250W_A, C4_04330C_A, C4_04360W_A, OMA1, C4_04620C_A, C4_04660C_A, C4_04970C_A, C4_04980W_A, C4_04990C_A, C4_05380C_A, C4_05440C_A, C4_05730W_A, C4_05800C_A, C4_05820W_A, C4_05900C_A, C4_05970W_A, C4_05980C_A, REV1, NUM11, C4_06180C_A, C4_06220C_A, C4_06360C_A, C4_06370C_A,
C4_06430C_A, C4_06440C_A, C4_06470W_A, C4_06660W_A, C4_06670W_A, C4_06770W_A, SEM1, C4_07020C_A, C4_07040W_A, C4_07210W_A, C4_07240W_A, C4_07260W_A, C5_00040C_A, C5_00060C_A, C5_00090C_A, C5_00330C_A, C5_00380W_A, C5_00400C_A, C5_00580W_A, C5_00810C_A, C5_00850C_A, C5_01420W_A, C5_01440C_A, C5_01490C_A, C5_01960C_A,
C5_02040W_A, C5_02190C_A, C5_02220C_A, C5_02310C_A, C5_02320C_A, C5_02690W_A, RUT1, C5_03150W_A, C5_03440W_A, C5_03480C_A, C5_03570W_A, C5_03650C_A, C5_03670C_A, C5_03690W_A, C5_03740W_A, C5_03770C_A, C5_03810C_A, CSU52, C5_03930C_A, C5_03940C_A, C5_03950W_A, C5_04180W_A, C5_04260W_A, C5_04380C_A, C5_04390C_A,
C5_04640C_A, C5_04870W_A, C5_04920C_A, C5_04940W_A, C5_04960W_A, COR1, C5_05240C_A, C5_05360C_A, C5_05510C_A, C6_00120W_A, C6_00170C_A, C6_00180C_A, NUO3, C6_00730W_A, C6_00810C_A, AIP5, C6_00920W_A, C6_00940C_A, C6_00980C_A, C6_01450C_A, C6_01520W_A, C6_01620W_A, GBU1, C6_01880W_A, C6_01940W_A,
C6_02020C_A, SLM2, C6_02090C_A, C6_02180W_A, C6_02210W_A, C6_02530C_A, C6_02790C_A, C6_02880W_A, C6_02940C_A, C6_02970C_A, C6_02980C_A, C6_02990W_A, C6_03050C_A, C6_03090W_A, C6_03280W_A, C6_03290W_A, C6_03300C_A, C6_03370W_A, C6_03430C_A, C6_03470W_A, C6_03540W_A, C6_03780C_A, C6_03800C_A, C6_04400W_A, C6_04420W_A,
C6_04440C_A, C6_04650W_A, C7_00040C_A, C7_00120W_A, C7_00130W_A, C7_00240W_A, C7_00260C_A, C7_00270W_A, C7_00310C_A, C7_00760C_A, C7_00840C_A, C7_00850W_A, GDA100, C7_00880C_A, C7_00910C_A, C7_01040C_A, C7_01150W_A, MDM12, C7_01320W_A, C7_01440W_A, C7_01500W_A, C7_01510W_A, C7_01610W_A, C7_01660C_A, C7_01670W_A,
C7_01690W_A, C7_01700W_A, C7_01710W_A, C7_01990C_A, C7_02010C_A, C7_02140W_A, C7_02220C_A, C7_02290W_A, C7_02370W_A, C7_02520W_A, C7_02600C_A, C7_02610C_A, C7_02850W_A, C7_02920W_A, C7_02960C_A, C7_03160W_A, C7_03200C_A, C7_03260C_A, C7_03280C_A, C7_03380W_A, C7_03410C_A, C7_03460W_A, C7_03580C_A, C7_03860W_A, C7_04060W_A,
C7_04160W_A, C7_04240C_A, C7_04260W_A, C7_04340C_A, CAN3, CAP4, CAS4, CAS5, CAT1, CAT2, CAT8, CCC1, CCH1, CCP1, CDC15, CDC20, CDC24, CDC4, CDC50, CDG1, CDR1, CDR11, CDR3, CDR4, CEK1,
CET1, CFL11, CFL4, CGR1, CHK1, CHO2, CHS1, CHS2, CHS3, CHS4, CHS8, CIRT4B, CIT1, CLA4, CM_00340W, CNB1, CNH1, COB, COX1, COX15, COX19, COX4, COX5, COX8, CRC1,
CRD2, CRH11, CRL1, CRP1, CR_00010C_A, CR_00040C_A, CR_00060C_A, CR_00090C_A, CR_00160C_A, CR_00220W_A, CR_00380W_A, CR_00500C_A, CR_00530W_A, CR_00870C_A, CR_00910W_A, CAB3, CR_00990W_A, CR_01280C_A, CR_01340W_A, GPI15, ACU1, CR_01720W_A, CR_01770C_A, BIO4, BIO3,
CR_02060W_A, CR_02380C_A, CR_02510W_A, CR_02570C_A, CR_02620C_A, CR_02660C_A, CR_02780W_A, ATG13, CR_02940C_A, CR_02960W_A, CR_03020C_A, CR_03120W_A, CR_03250C_A, CR_03260W_A, VHT1, CR_03330W_A, CR_03520C_A, CR_03580C_A, CR_03670W_A, CR_03690W_A, CR_03730C_A, CR_03780C_A, CR_04230W_A, RON1, CR_04770C_A,
CR_04820W_A, CR_04830C_A, CR_04850C_A, CR_04870C_A, CR_04880W_A, CR_04970C_A, CIS305, CR_05010W_A, BIR1, CIS304, CR_05310W_A, CR_05330W_A, CR_05350W_A, CR_05360C_A, CR_05370W_A, CR_05480W_A, CR_05540C_A, CR_05550C_A, CR_05710C_A, CR_05750W_A, CR_05770W_A, CR_05800C_A, CR_06010W_A, CR_06100C_A, CR_06260W_A,
CR_06310W_A, HRD1, CR_06550C_A, YBH3, CR_06580W_A, CR_06600C_A, CR_06770C_A, CR_06790C_A, CR_06850C_A, CR_06870C_A, CR_06990W_A, CR_07110C_A, CR_07140C_A, CR_07160C_A, CR_07170W_A, CR_07220C_A, CR_07250C_A, CR_07260C_A, CR_07300W_A, CR_07370W_A, CR_07460C_A, CR_07470W_A, CR_07480W_A, CR_07540C_A, CR_07680C_A,
CR_07740W_A, CR_07820W_A, CR_07830C_A, CR_07850W_A, CR_07910C_A, CR_08000C_A, CR_08140W_A, CR_08280W_A, CR_08300C_A, CR_08310C_A, CR_08380C_A, CR_08420W_A, CR_08450C_A, CR_08480C_A, CR_08740W_A, CR_08830W_A, CR_08880C_A, CR_09010C_A, CR_09040W_A, CR_09060W_A, CR_09100C_A, UBC7, CR_09350C_A, CR_09460C_A, PRP4,
CR_09560C_A, CR_09570W_A, CR_09700W_A, CR_10040W_A, CR_10060W_A, CR_10130W_A, CR_10200W_A, CR_10310W_A, CR_10600C_A, BPL1, CR_10760C_A, CR_10770W_A, SMD1, CSC25, CSK1, CSO99, CSP1, CSP2, CST5, CTF1, CTN1, CUE5, CUP1, CUP5, CWH8,
CWT1, CYB2, CYB5, CYC1, CYR1, CYT1, CYT2, DAC1, DAL1, DAL52, DAL7, DAL9, DAO1, DAP1, DBF2, DBR1, DCK1, DES1, DFG5, DOA1, DOA4, DPM2, DPM3, DPP2, DPP3,
DQD1, DRE2, DUR3, DUR35, DUR7, DYN1, EAF6, ECE1, ECI1, ECM17, ECM21, ECM22, ECM331, ECM38, EHD3, ENA2, ENA21, EPL1, ERG10, ERG11, ERG13, ERG9, ERV29, EST1, ETR1,
FAA2, FAA2-1, FAA21, FAB1, FAD1, FAS1, FAS2, FAT1, FAV1, FBP1, FCY23, FET33, FGR18, FGR24, FGR28, FGR37, FLC2, FMO2, FMP27, FOX2, FOX3, FPG1, FRP3, FRP5, FRP6,
FRS2, FTR2, FUS1, GAL1, GAL10, GAT1, GCA1, GCN4, GCV1, GCV2, GEF2, GFA1, GIT1, GIT2, GIT3, GLO3, GLT1, GNA1, GNP3, GPI8, GPM2, GPR1, GPX2, GRX1, GST3,
GUT1, GYP8, HAL21, HAL22, HAP31, HBR2, HEM4, HGC1, HGT13, HGT16, HGT2, HGT20, HGT3, HGT4, HGT9, HIR1, HIS3, HIS4, HIS7, HMG1, HNM1, HNM4, HOL2, HOL4, HOM2,
HOM3, HOS2, HOS3, HPD1, HRQ2, HRT1, HSK3, HSP104, HSP21, HSP30, HSP31, HSX11, HTA1, HXK1, HXT5, HYR1, HYR4, HYU1, ICL1, IDP2, IFE1, IFE2, IFF8, IFG3, IFK2,
IFR1, IFR2, IFU5, ILV2, ILV3, ILV5, ILV6, IME2, IML2, INN1, INO1, INO4, IPK2, IPL1, IQG1, IRO1, ITR1, JEN2, KAR2, KIP2, KOG1, KRE6, KSP1, LCB4, LEU1,
LEU2, LEU4, LEU42, LEU5, LIG4, LIP10, LIP3, LPI9, LTP1, LYP1, LYS12, LYS142, LYS2, LYS22, LYS4, LYS9, MAD2, MAL2, MBF1, MDH1, MDH1-3, MDM34, MEP1, MEP2, MET1,
MET10, MET13, MET14, MET15, MET16, MET2, MET28, MET3, MET4, MHP1, MIH1, MIS11, MLC1, MLS1, MNL1, MNN12, MNN15, MNT4, MOB1, MODF, MPS1, MPT5, MRPL19, MRV2, MRV3,
MRV4, MRV5, MRV6, MRV8, MSN5, MSO1, MUM2, MUQ1, MVB12, MYO2, NAG3, NAG6, NAT4, NBP2, NCE103, NDH51, NHX1, NIK1, NPR1, NTG1, NUC2, NUO1, NUO2, OAC1, OFR1,
OPI1, OPI3, OPT1, OPT2, OPT3, OPT4, OPT8, OPY2, ORM1, OSM2, OYE22, OYE23, OYE32, PBR1, PCK1, PDC12, PDK2, PEP3, PEX1, PEX11, PEX13, PEX17, PEX4, PEX5, PEX6,
PEX7, PEX8, PGA11, PGA12, PGA19, PGA28, PGA33, PGA37, PGA39, PGA4, PGA41, PGA44, PGA45, PGA48, PGA49, PGA55, PGA57, PGM2, PHM5, PHO112, PHO114, PHO13, PHO23, PHO85, PHR1,
PHR3, PIR1, PLB3, PMC1, POB3, POT1, POT1-2, POX1, POX1-3, POX18, PPH3, PPS1, PRB1, PRC2, PRE9, PRM9, PRN2, PRN3, PRP22, PRX1, PSD1, PSP1, PTC4, PTC5, PTC6,
PTP2, PTR2, PUP1, PUP3, PUT1, PXA1, PXA2, PXP2, QCR7, QCR8, QCR9, QDR3, RAD16, RAD3, RAD51, RAP1, RAX2, RBD1, RBR1, RCH1, RDH54, REP1, RFC5, RFX1, RFX2,
RGD1, RHB1, RHD1, RHD3, RHO2, RHO3, RIA1, RIM11, RIM15, RKI1, RME1, RMP1, RNY11, ROA1, ROM2, RPC11, RPL40B, RTA2, RTA3, RVS161, SAC6, SAC7, SAM50, SAP1, SAP6,
SAP98, SAR1, SAS3, SCS7, SDH12, SDH2, SDS22, SDS24, SEC3, SEO1, SES1, SET1, SET3, SFC1, SFT1, SGA1, SHM2, SKP1, SLF1, SLR1, SMF3, SMP2, SMT3, SMX4, SNO1,
SNQ2, SNZ1, SOD1, SOD5, SOD6, SPC2, SPL1, SPO7, SPO72, SPT5, SRD1, SRR1, SRT1, SSK1, SST2, SSY1, STB3, STE11, STE23, STF2, STR2, STT4, STV1, SUA71, SUA72,
SUC1, SUI1, SUL2, SVF1, SWI4, SYG1, TAF19, TBP1, TCO89, TEM1, TERT, TES1, TES15, TFG1, TIM22, TLO13, TLO34, TLO4, TLO8, TNA1, TOK1, TOM22, TOM7, TOR1, TPO2,
TPS1, TPS2, TPS3, TRK1, TRP1, TRY4, TSC11, TSM1, TTR1, TUS1, TVP18, UCF1, UGA1, UGA3, UGA33, UGA4, UGP1, UGT51C1, UME6, UPC2, UTR2, VAC8, VCX1, VID27, VMA11,
VPS1, VPS13, VPS21, VPS4, VPS53, VPS70, VPS8, VRP1, VTC4, WAL1, XUT1, YCF1, YFH1, YHB4, YHB5, YHM2, YIM1, YMC2, YOR1, YPT1, YPT53, YPT72, ZCF15, ZCF16, ZCF2,
ZCF22, ZCF23, ZCF24, ZCF25, ZCF26, ZCF29, ZCF31, ZCF32, ZCF38, ZCF9, ZFU2, ZWF1, tF(GAA)1, tL(UAA)4, tR(UCU)1

RNA-seq analysis - WT vs TF Deletion (indirect evidence; PMID 36224215). Strain SC5314. Condition: Overnight YPD precultures (30 °C, 180 rpm, normoxia), grown under hypoxic (1% O₂, 0.1% CO₂) conditions, biofilm induced with RPMI at OD600 0.5 in six-well plates, non-adherent cells removed after 90 min, and adherent cells cultured for 8 h with shaking (180 rpm) at 37 °C. Transcription factor gene deletion. Genes negatively regulated (1025):
AAH1, ABP140, ACO1, ACO2, ACS1, ADE1, ADE12, ADE13, ADE17, ADE4, ADE5,7, ADE6, ADH2, ADH4, ADK1, AGT1, AGA1, AGP2, AGP3, AHP1, ALD6, ALI1, ALK2, ALK6, ALS2,
ALS4, AMO1, AMO2, ANB1, ANT1, AOX2, APE3, APT1, AQY1, ARG11, ARG83, ARO3, ARO4, ARR3, ASR1, ASR2, ATO1, ATO10, ATO2, ATP1, ATP18, ATP19, ATP20, ATP6, ATP8,
AXL1, BGL2, BIO2, BIO32, BTA1, BUD21, BUD22, BUD23, BUL4, C1_00020C_A, C1_00160C_A, C1_00880W_A, C1_01150C_A, C1_01160C_A, C1_01180C_A, C1_01490W_A, C1_01510W_A, C1_01530C_A, C1_01540W_A, C1_01620C_A, C1_01910W_A, C1_02270C_A, C1_02450C_A, C1_02650W_A, C1_02780W_A,
C1_02800W_A, C1_02890C_A, C1_03370W_A, C1_03510C_A, C1_03750W_A, C1_03790C_A, CIS308, C1_03940W_A, C1_03990W_A, IFD1, C1_04040C_A, C1_04350C_A, C1_04790W_A, C1_04970W_A, C1_05180C_A, C1_05190C_A, C1_05480C_A, C1_05690C_A, C1_05830W_A, C1_05890W_A, C1_05930C_A, C1_05970W_A, C1_05990C_A, QCR10, C1_06340W_A,
C1_06430C_A, C1_06480C_A, C1_06500W_A, C1_06640C_A, C1_06760C_A, C1_06860W_A, C1_07040C_A, C1_07630W_A, C1_07660W_A, C1_07790C_A, C1_07950C_A, C1_07960W_A, C1_08080C_A, C1_08520C_A, C1_08610C_A, C1_08630W_A, C1_08960W_A, C1_08970W_A, C1_09020W_A, C1_09040C_A, C1_09060C_A, C1_09300C_A, C1_09320C_A, C1_09330W_A, C1_09520C_A,
C1_09980C_A, HNV1, C1_10060C_A, C1_10110W_A, C1_10170W_A, C1_10360C_A, C1_10570C_A, C1_10580C_A, C1_10620W_A, C1_10950C_A, C1_11000C_A, C1_11050W_A, C1_11080W_A, C1_11200W_A, C1_11260C_A, C1_11270W_A, C1_11280W_A, C1_11290W_A, C1_11300C_A, C1_11530C_A, C1_11790W_A, C1_11880W_A, C1_12090C_A, C1_12240C_A, C1_12440W_A,
C1_12570C_A, C1_12720C_A, C1_12910W_A, C1_13190W_A, C1_13250W_A, C1_13270W_A, CGA1, LSM5, C1_14480W_A, C2_00180C_A, C2_00400C_A, C2_00510W_A, C2_00750W_A, C2_00900W_A, C2_01250W_A, C2_01450C_A, C2_01540W_A, C2_01730W_A, C2_01750C_A, C2_01760C_A, C2_02130C_A, C2_02220C_A, C2_02230C_A, C2_02310W_A, C2_02330W_A,
C2_02410W_A, C2_02540W_A, C2_02550C_A, BNA32, C2_02750C_A, C2_02790C_A, C2_02930C_A, C2_03110W_A, MNN42, C2_04080W_A, C2_04110W_A, C2_04120C_A, C2_04170C_A, C2_04320W_A, C2_04570W_A, C2_04670W_A, C2_04830W_A, C2_05080C_A, C2_05600W_A, C2_05750W_A, C2_05760C_A, C2_05860C_A, C2_05910W_A, C2_05960C_A, C2_05980C_A,
C2_06350C_A, C2_06400C_A, C2_06520C_A, C2_06530W_A, C2_06610C_A, C2_06630C_A, C2_06850W_A, C2_06930C_A, C2_06980W_A, C2_06990W_A, ZTA1, C2_07240C_A, C2_07540W_A, C2_07550W_A, C2_07630C_A, C2_07910C_A, C2_07920W_A, C2_08180C_A, C2_08260W_A, C2_08340C_A, C2_08520C_A, C2_08580W_A, C2_08830W_A, C2_08840W_A, C2_08850C_A,
C2_08900W_A, C2_09160W_A, C2_09240C_A, RHA1, C2_09590C_A, C2_09660W_A, C2_09800C_A, C2_09880C_A, C2_10000C_A, C2_10010C_A, C2_10020C_A, C2_10070W_A, PPR7, C2_10130W_A, ECS1, C2_10630W_A, C3_00010C_A, C3_00230C_A, C3_00340W_A, C3_00360W_A, C3_00990C_A, C3_01180C_A, C3_01280W_A, C3_01420C_A, C3_01430W_A,
C3_01610W_A, C3_01680C_A, C3_01740C_A, C3_01820W_A, C3_01900C_A, PMP3, C3_01950C_A, C3_02040C_A, C3_02060W_A, C3_02070C_A, C3_02190C_A, C3_02350W_A, C3_02360C_A, C3_02390W_A, YSY6, C3_02630C_A, C3_02660W_A, C3_02750W_A, C3_02930W_A, C3_03330C_A, C3_03340C_A, C3_03470W_A, C3_03570C_A, C3_03760W_A, C3_03920W_A,
C3_03930W_A, QCR6, C3_04150W_A, SNU13, C3_04730C_A, C3_05460W_A, C3_05550C_A, C3_05660C_A, C3_05750C_A, C3_05800W_A, C3_05820W_A, C3_05900W_A, C3_06040W_A, C3_06160C_A, C3_06390W_A, C3_06600C_A, C3_06700C_A, C3_06760W_A, C3_06860C_A, C3_06950W_A, C3_07120W_A, C3_07280C_A, C3_07290W_A, C3_07550C_A, C3_07580W_A,
C3_07590W_A, C3_07670W_A, C3_07760C_A, C3_07900C_A, C4_00170W_A, C4_00210W_A, C4_00290C_A, C4_00390W_A, C4_00850C_A, SMF11, C4_01090C_A, C4_01140C_A, C4_01340W_A, C4_01500W_A, C4_01600C_A, C4_01930C_A, C4_02080W_A, GPI14, C4_02190C_A, C4_02200C_A, C4_02210W_A, HQD2, C4_02240C_A, C4_02260C_A, C4_02520C_A,
C4_02620C_A, C4_02650C_A, C4_02720C_A, C4_02820W_A, C4_02880C_A, C4_03160C_A, C4_03170W_A, C4_03310C_A, CPD2, C4_03370C_A, C4_03400W_A, C4_03490C_A, C4_03500C_A, C4_03710C_A, C4_03720C_A, C4_03730C_A, C4_03740W_A, C4_03860C_A, C4_03950C_A, C4_03960W_A, C4_04020C_A, C4_04040W_A, C4_04190C_A, C4_04200C_A, C4_04270W_A,
C4_04360W_A, C4_04720W_A, C4_04810C_A, C4_04970C_A, C4_05010W_A, C4_05580C_A, C4_05590W_A, C4_05810W_A, C4_05850C_A, C4_05870C_A, C4_06200W_A, C4_06210C_A, C4_06620C_A, C4_06710W_A, C4_06910W_A, C4_07140W_A, C4_07150W_A, C4_07240W_A, C5_00090C_A, C5_00100C_A, C5_00120W_A, C5_00140C_A, C5_00260W_A, C5_01160C_A, C5_01420W_A,
C5_01430C_A, C5_01610W_A, C5_01900C_A, C5_01960C_A, C5_02110W_A, C5_02280C_A, C5_02640W_A, C5_03440W_A, C5_03470C_A, C5_03510C_A, C5_03520W_A, C5_03670C_A, C5_03730W_A, C5_03740W_A, C5_03910C_A, C5_03920C_A, C5_03940C_A, C5_04030W_A, C5_04360C_A, C5_04380C_A, C5_04910W_A, C5_04980W_A, C5_05150C_A, C5_05180W_A, C5_05200C_A,
COR1, C5_05460C_A, C6_00080C_A, C6_00180C_A, NUO3, C6_00290W_A, C6_00680C_A, C6_00810C_A, GPX31, C6_00920W_A, C6_00930C_A, C6_00940C_A, PMP1, C6_01870C_A, C6_01890C_A, CMI1, C6_02350C_A, C6_02450W_A, C6_02690C_A, C6_02740W_A, C6_02940C_A, C6_02950C_A, C6_03110C_A, C6_03180C_A, EMF1,
C6_03280W_A, C6_03540W_A, C6_03570W_A, C6_03880W_A, C6_04190C_A, C6_04320C_A, C6_04420W_A, C7_00160C_A, C7_00240W_A, C7_00490C_A, C7_00500W_A, C7_00590W_A, C7_00770W_A, GDA100, C7_01010W_A, C7_01160C_A, C7_01170C_A, MDM12, C7_01280C_A, C7_01390W_A, C7_01430C_A, C7_01680C_A, C7_01690W_A, MCP1, C7_01940C_A,
C7_02100W_A, C7_02170C_A, C7_02210W_A, C7_02250W_A, C7_02260W_A, C7_02280W_A, C7_02340C_A, C7_03030W_A, C7_03140W_A, C7_03150W_A, C7_03200C_A, C7_03210W_A, C7_03410C_A, C7_03460W_A, C7_03550C_A, C7_03560W_A, C7_03850W_A, C7_03970C_A, C7_04080C_A, C7_04090C_A, C7_04340C_A, CAM1-1, CAN1, CAT1, CAT8,
CBF1, CCC1, CCE1, CCP1, CDA2, CDC19, CDC48, CEM1, CFL11, CHO1, CHR1, CIC1, CIT1, CM_00250W, CM_00340W, COB, COQ5, COX1, COX15, COX2, COX5, COX6, COX7, CPR3, CRD2,
CRH12, CRP1, CRZ2, CR_00010C_A, CR_00380W_A, CR_00910W_A, CR_00990W_A, CR_01180W_A, CR_01300W_A, CR_01410C_A, CR_01440C_A, ACU1, CR_01810C_A, BIO4, CR_02030C_A, CR_02060W_A, CR_02420W_A, CR_02620C_A, CR_02700W_A, CR_02880W_A, CR_02930W_A, CR_02940C_A, CR_03120W_A, CR_03240C_A, CR_03300C_A,
CR_03320C_A, CR_03480W_A, CR_03660C_A, CR_04110W_A, CR_04160C_A, CR_04170W_A, CR_04220C_A, CR_04240C_A, CR_04270C_A, CR_04500C_A, CR_04710W_A, CR_04750W_A, CR_04760C_A, CR_04820W_A, CR_04920W_A, CR_05330W_A, CR_05360C_A, CR_05680C_A, CR_05800C_A, CR_06020W_A, CR_06220C_A, CR_06230W_A, CR_06330C_A, CR_06530W_A, CR_06550C_A,
CR_06580W_A, CR_06770C_A, CR_06820W_A, CR_07080W_A, CR_07140C_A, CR_07160C_A, CR_07230W_A, CR_07480W_A, CR_07500W_A, CR_07740W_A, CR_07780W_A, CR_08000C_A, CR_08140W_A, CR_08310C_A, CR_08500W_A, CR_08830W_A, CR_08880C_A, CR_08920W_A, CR_08980C_A, CR_09010C_A, CR_09100C_A, CR_09140C_A, CR_09390C_A, CR_09580C_A, CR_09740W_A,
CR_09830W_A, CR_09940W_A, CR_10200W_A, CR_10420W_A, CR_10750C_A, CR_10760C_A, CSH3, CSO99, CSP1, CSP37, CTA26, CTA4, CTN1, CWC22, CYB2, CYC1, CYP1, CYS3, CYT1, DAG7, DAL52, DAL8, DAO2, DAP1, DBP2,
DBP3, DBP7, DBP8, DDI1, DDR48, DED1, DIP2, DLD2, DLH1, DOT5, DPM1, DPM3, DPP1, DQD1, DRS1, DUR1,2, DUR3, EBP1, ECM1, ECM15, ECM17, ECM29, ECM38, EFB1, EFH1,
EMP46, ENO1, ENP2, ERB1, ERO1, FAD3, FAV2, FBA1, FCR1, FDH3, FESUR1, FET33, FGR50, FLU1, FMP45, FOX2, FOX3, FRE10, FRE30, FRE7, FRP3, FRP5, FRP6, GAR1, GCV1,
GCV2, GCV3, GCY1, GDA1, GDH3, GIR2, GIS2, GIT4, GLK1, GLK4, GLN1, GLO1, GLT1, GND1, GPD1, GPD2, GPM1, GPT1, GRE3, GRP2, GSP1, GST1, GST2, GST3, GTT1,
GTT13, GUA1, GUT2, HAK1, HAL9, HBR2, HEM1, HEM13, HEM3, HGT10, HGT13, HGT14, HGT17, HGT18, HGT19, HGT2, HGT20, HGT7, HGT8, HIS1, HIS3, HIS4, HIS5, HMT1, HNT1,
HOM2, HOM3, HOM6, HRT2, HSK3, HSP12, HSP30, HWP2, HXT5, ICL1, IDP1, IFA14, IFA4, IFD3, IFD6, IFF11, ILV2, ILV3, ILV5, ILV6, IME2, IPL1, IPP1, JEN2, JIP5,
KIP1, KRE62, KRR1, LAT1, LDG3, LEU1, LEU2, LEU4, LPG20, LRO1, LSM6, LTV1, LYS12, LYS143, LYS22, LYS4, LYS9, MAE1, MAK16, MAK21, MAK5, MAM33, MCI4, MCR1, MDH1-1,
MDR1, MEP1, MEP2, MET10, MET14, MET15, MET2, MET3, MET6, MFALPHA, MIA40, MIR1, MLS1, MMD1, MNN1, MNN22, MNN4, MNN45, MNT1, MOH1, MP65, MRF1, MRS7, MRT4, MRV1,
MRV3, MRV8, MSN4, MSS116, NAD1, NAD2, NAD4, NAP1, NAT4, NDH51, NGT1, NHP2, NHP6A, NIP7, NMD3, NOC2, NOG1, NOG2, NOP1, NOP10, NOP13, NOP15, NOP4, NOP5, NOP6,
NOP8, NPL3, NRG1, NSA1, NSA2, NUC2, NUO2, NUP, OAC1, OP4, OPT2, OPT5, OPT8, OSM2, OYE22, OYE32, PAM18, PBR1, PCL2, PCL5, PDA1, PDC11, PDI1, PDK2, PDR16,
PDX3, PES1, PET9, PEX11, PEX17, PFK1, PFK2, PGA13, PGA14, PGA16, PGA17, PGA22, PGA23, PGA30, PGA31, PGA37, PGA5, PGA53, PGA57, PGA59, PGA6, PGI1, PGK1, PHHB, PHO100,
PHO114, PHO87, PHR2, PIR1, PIR32, PLB1, PLB4.5, PMA1, PMT4, PNC1, POL32, POP3, POX1-3, PRN1, PRN3, PRN4, PRX1, PRY1, PST1, PST3, PTH2, PUS7, PXP2, PYC2, QCR2,
QCR7, QCR8, QCR9, QDR1, QDR2, RAD16, RAD32, RAS2, RAT1, RBP1, RBR1, RBR2, RBR3, RBT1, RCH1, RDN5, REI1, RGS2, RHD1, RHD2, RHD3, RHR2, RIP1, RLI1, RLP24,
RME1, RMP1, RNR3, ROA1, ROD1, RPA12, RPA34, RPC10, RPC31, RPF2, RPL38, RPL7, RPN4, RPN8, RPP1, RRN3, RRNL, RRNS, RRP15, RRP8, RRP9, RRS1, RSM22, RTA3, RUB1,
RVB2, SAM2, SAP3, SAP7, SAS10, SCW4, SDA1, SDH12, SDH2, SEC14, SER33, SET6, SFC1, SFL1, SFU1, SHM2, SIK1, SIM1, SIP5, SIT4, SLY41, SMM1, SNO1, SNQ2, SNZ1,
SOD1, SOD2, SOK1, SOL3, SOU1, SPB1, SPC2, SPE3, SPO1, SPO22, SPR1, SPS20, SRP40, SSF1, SSN6, SSP96, SSU1, SSZ1, SUL2, SWE1, TAL1, TDH3, TEF1, TEF2, TFS1,
THI4, THR4, TIF, TIM10, TIM17, TMA19, TNA1, TOM6, TOM7, TOP1, TPI1, TPO2, TPO3, TPO4, TRM9, TRP2, TRP99, TRX1, TSR2, TTR1, TYE7, UGA2, UME7, URA2, URA3,
URA5, VMA10, WH11, XOG1, XUT1, YCP4, YHB1, YHB4, YIM1, YMX6, YNK1, YTM1, YWP1, ZCF1, ZCF25, ZCF26, ZCF5, ZPR1, ZWF1, tH(GUG)3, tI(AAU)5, tR(ACG)2, tR(CCG)1, tS(GCU)3mt, tV(AAC)4

RNA-seq analysis - WT vs TF Deletion (indirect evidence; PMID 36224215). Strain SC5314. Condition: Overnight YPD precultures (30 °C, 180 rpm, normoxia), grown under hypoxic (1% O₂, 0.1% CO₂) conditions, biofilm induced with RPMI at OD600 0.5 in six-well plates, non-adherent cells removed after 90 min, and adherent cells cultured for 24 h with shaking (180 rpm) at 37 °C. Transcription factor gene deletion. Genes negatively regulated (1145):
AAH1, AAT22, ABC1, ABP140, ACO2, ACP1, ACS2, ACT1, ADE1, ADE12, ADE13, ADE4, ADE5,7, ADE6, ADH2, ADH5, ADK1, VIP1, AGP2, AGP3, AHP1, ALA1, ALD5, ALI1, ALK2,
ALS2, ALS4, ALS9, ALT1, AMO2, ANB1, ANT1, AOX2, AQY1, ARG11, ARG2, ARG3, ARG4, ARG5,6, ARG8, ARO10, ARO3, ARO4, ARO7, ASC1, ASN1, ASR1, ASR2, ATO10, ATO5,
ATP19, ATP20, AUT7, BAS1, BFR1, BIO2, BTA1, BUD21, BUD22, BUD23, BUL4, C1_00160C_A, C1_00700W_A, C1_01220C_A, C1_01360C_A, C1_01470W_A, C1_01490W_A, C1_01510W_A, C1_01530C_A, C1_01540W_A, C1_01620C_A, C1_01630W_A, C1_01910W_A, C1_01930W_A, C1_02220C_A,
C1_02270C_A, C1_02330C_A, C1_02430C_A, C1_02450C_A, C1_02770W_A, C1_02800W_A, C1_02850W_A, C1_02890C_A, C1_03280W_A, C1_03370W_A, C1_03400W_A, C1_03620C_A, C1_03790C_A, IFD1, C1_04370C_A, C1_04440W_A, C1_04460C_A, C1_04510W_A, C1_04600C_A, C1_04720W_A, C1_04970W_A, C1_05010C_A, C1_05190C_A, C1_05330C_A, C1_05480C_A,
C1_05630C_A, C1_05690C_A, C1_05720W_A, C1_05730W_A, C1_05890W_A, C1_05930C_A, QCR10, C1_06070W_A, C1_06220C_A, C1_06400C_A, C1_06430C_A, C1_06470W_A, C1_06480C_A, C1_06640C_A, NAA20, C1_06660W_A, C1_06860W_A, C1_06890C_A, RTT102, C1_07630W_A, C1_07790C_A, C1_07920W_A, C1_07950C_A, C1_07960W_A, NUO4,
C1_08080C_A, C1_08240C_A, C1_08520C_A, C1_08610C_A, C1_08630W_A, C1_08920W_A, C1_08930C_A, C1_09020W_A, C1_09040C_A, C1_09300C_A, C1_09310C_A, C1_09320C_A, C1_09330W_A, C1_09540W_A, C1_09700W_A, C1_09840C_A, C1_09980C_A, HNV1, C1_10110W_A, C1_10170W_A, C1_10200C_A, C1_10360C_A, C1_10570C_A, C1_10580C_A, C1_10620W_A,
C1_10880W_A, C1_10950C_A, C1_10970W_A, C1_11000C_A, C1_11050W_A, C1_11080W_A, C1_11110C_A, C1_11160C_A, C1_11200W_A, C1_11530C_A, C1_11570W_A, C1_11580W_A, C1_11880W_A, C1_12350W_A, C1_12440W_A, C1_12610W_A, C1_12680W_A, C1_12910W_A, C1_12930C_A, C1_13010W_A, C1_13060C_A, C1_13240W_A, C1_13250W_A, C1_13260W_A, C1_13270W_A,
C1_13330C_A, C1_13370W_A, C1_13380W_A, C1_13590W_A, C1_14020W_A, C1_14560C_A, C1_14580C_A, C2_00180C_A, C2_00190C_A, C2_00400C_A, C2_00550W_A, C2_00630C_A, C2_00790C_A, C2_01030W_A, C2_01070W_A, C2_01230W_A, C2_01250W_A, C2_01450C_A, C2_01540W_A, C2_01630W_A, C2_01660C_A, C2_01730W_A, C2_01740C_A, C2_01820C_A, C2_02080W_A,
C2_02090W_A, C2_02220C_A, C2_02230C_A, C2_02310W_A, C2_02330W_A, C2_02540W_A, C2_02700C_A, C2_02710C_A, C2_02920W_A, C2_03830W_A, C2_03970W_A, C2_04080W_A, C2_04110W_A, C2_04120C_A, C2_04170C_A, C2_04320W_A, C2_04430W_A, C2_04570W_A, C2_04790C_A, C2_04820W_A, C2_04830W_A, C2_05020W_A, C2_05160C_A, C2_05270W_A, C2_05410W_A,
C2_05520W_A, C2_05590C_A, C2_05640W_A, C2_05710C_A, C2_05750W_A, C2_05860C_A, C2_06350C_A, C2_06400C_A, C2_06520C_A, C2_06530W_A, C2_06930C_A, C2_06950C_A, C2_07040W_A, ZTA1, C2_07190C_A, C2_07200W_A, C2_07250C_A, C2_07290W_A, C2_07540W_A, C2_07550W_A, C2_07630C_A, C2_07790C_A, C2_07910C_A, C2_08180C_A, C2_08260W_A,
YCK22, C2_08460C_A, C2_08520C_A, C2_08530C_A, C2_08580W_A, C2_08850C_A, FPK1, C2_08990C_A, C2_09160W_A, PPR11, C2_09500W_A, C2_09510C_A, C2_09660W_A, C2_09800C_A, C2_09820W_A, C2_09860C_A, C2_09880C_A, C2_10020C_A, C3_00100W_A, C3_00340W_A, C3_00360W_A, C3_01090W_A, C3_01170W_A, C3_01180C_A, C3_01260C_A,
C3_01280W_A, C3_01310W_A, C3_01420C_A, C3_01430W_A, C3_01610W_A, C3_01950C_A, C3_02020W_A, C3_02040C_A, C3_02060W_A, C3_02070C_A, C3_02120W_A, C3_02140C_A, C3_02180C_A, C3_02190C_A, C3_02350W_A, C3_02360C_A, C3_02620C_A, C3_02630C_A, C3_02670W_A, C3_03210W_A, C3_03440C_A, C3_03470W_A, C3_03760W_A, C3_03920W_A, C3_04130W_A,
C3_04170W_A, C3_04210W_A, SNU13, C3_04440C_A, C3_04620C_A, C3_04700W_A, C3_04730C_A, C3_05080W_A, C3_05090C_A, C3_05140C_A, C3_05160C_A, C3_05320W_A, C3_05460W_A, C3_05550C_A, C3_05660C_A, C3_05760W_A, C3_05800W_A, C3_06040W_A, C3_06110C_A, C3_06270C_A, C3_06700C_A, C3_06730W_A, C3_06760W_A, C3_06860C_A, C3_07100C_A,
C3_07290W_A, C3_07370W_A, C3_07400W_A, C3_07420W_A, C3_07430W_A, C3_07590W_A, C3_07670W_A, C3_07690C_A, C3_07760C_A, C4_00290C_A, C4_00420C_A, MMM1, C4_01500W_A, C4_01510W_A, C4_01970W_A, C4_02080W_A, C4_02110W_A, C4_02190C_A, C4_02200C_A, C4_02210W_A, HQD2, C4_02240C_A, C4_02260C_A, C4_02620C_A, C4_02660W_A,
C4_02740W_A, C4_02820W_A, C4_02880C_A, C4_03290W_A, C4_03370C_A, C4_03410W_A, C4_03490C_A, C4_03500C_A, C4_03530W_A, C4_03710C_A, C4_03720C_A, C4_03740W_A, C4_03830W_A, C4_03960W_A, C4_04190C_A, C4_04200C_A, C4_04270W_A, C4_04390W_A, C4_04720W_A, C4_04810C_A, C4_04870C_A, C4_04970C_A, C4_05010W_A, C4_05330C_A, C4_05580C_A,
C4_05590W_A, C4_05730W_A, C4_05870C_A, C4_06210C_A, C4_06440C_A, C4_06620C_A, C4_06640C_A, C4_06670W_A, C4_06710W_A, C4_06790W_A, C4_06850C_A, C4_06910W_A, C4_07040W_A, C4_07140W_A, C4_07150W_A, C4_07160W_A, C4_07170C_A, C5_00140C_A, C5_00150C_A, C5_00260W_A, C5_00280C_A, C5_00600C_A, C5_00790C_A, C5_00820W_A, C5_00850C_A,
C5_01110W_A, PPR4, C5_01420W_A, C5_01490C_A, C5_01540W_A, C5_01550C_A, C5_01560C_A, C5_01960C_A, C5_02110W_A, C5_02500C_A, C5_02510C_A, C5_02590C_A, C5_02660C_A, RUT1, C5_03410C_A, C5_03510C_A, C5_03520W_A, C5_03530C_A, C5_03670C_A, C5_03690W_A, C5_03740W_A, C5_03770C_A, C5_03810C_A, C5_03910C_A, C5_03920C_A,
C5_04030W_A, C5_04290C_A, C5_04320C_A, C5_04720C_A, C5_04940W_A, C5_04980W_A, C5_05000C_A, MSS2, COR1, C5_05340W_A, NUO3, C6_00360C_A, C6_00640C_A, C6_00680C_A, C6_00900C_A, C6_00930C_A, C6_01020W_A, C6_01040C_A, C6_01050W_A, C6_01120C_A, C6_01470W_A, C6_01480W_A, C6_01890C_A, C6_02190C_A, C6_02230W_A,
C6_02350C_A, C6_02380W_A, C6_02410W_A, C6_02450W_A, C6_02470W_A, C6_02690C_A, C6_02740W_A, C6_02940C_A, C6_02950C_A, C6_03180C_A, EMF1, C6_03530C_A, C6_03540W_A, C6_03590C_A, C6_03600C_A, C6_03730C_A, C6_04320C_A, C7_00240W_A, C7_00450C_A, C7_00490C_A, C7_00500W_A, C7_00590W_A, C7_00770W_A, GDA100, C7_01000C_A,
C7_01030C_A, C7_01150W_A, C7_01160C_A, C7_01170C_A, MDM12, C7_01440W_A, C7_01490W_A, C7_01680C_A, MCP1, C7_01940C_A, C7_02080W_A, C7_02110W_A, C7_02260W_A, C7_02280W_A, C7_02340C_A, C7_02610C_A, C7_03030W_A, C7_03270W_A, C7_03460W_A, C7_03470W_A, C7_03560W_A, C7_03590C_A, SDD3, C7_03850W_A, C7_04070C_A,
C7_04080C_A, C7_04090C_A, C7_04160W_A, C7_04200C_A, C7_04320W_A, CAF16, CAM1, CAM1-1, CAN1, CAT1, CCP1, CDC13, CDC60, CEF3, CEM1, CHC1, CHO2, CHR1, CIC1, CM_00230W, CM_00240W, CM_00250W, COX1, COX13, COX15,
COX4, COX5, CPA1, CPA2, CRH12, CR_00010C_A, CR_00310C_A, CR_00460C_A, CR_00470W_A, CR_00660W_A, CR_01300W_A, GPI15, CR_01440C_A, CR_01600C_A, CR_02430C_A, CR_02550C_A, CR_02620C_A, CR_02880W_A, CR_02930W_A, DOM34, CR_03310C_A, CR_03320C_A, CR_03560W_A, CR_03760W_A, CR_04110W_A,
CR_04160C_A, CR_04170W_A, CR_04220C_A, CR_04240C_A, CR_04500C_A, CR_04600W_A, CR_04710W_A, CR_04750W_A, CR_04760C_A, CR_04820W_A, CR_04860C_A, CR_04920W_A, CR_05440W_A, CR_05860W_A, CR_05910W_A, CR_06020W_A, CR_06030C_A, CR_06140W_A, CR_06190C_A, CR_06200C_A, CR_06210C_A, CR_06220C_A, CR_06330C_A, CR_06820W_A, CR_06840W_A,
CR_06850C_A, CR_07020W_A, CR_07080W_A, CR_07140C_A, CR_07500W_A, CR_07670W_A, CR_07740W_A, CR_08000C_A, CR_08480C_A, CR_08830W_A, CR_08880C_A, CR_08940W_A, CR_09100C_A, CR_09140C_A, CR_09150W_A, CR_09490W_A, CR_09620C_A, CR_09640C_A, CR_09740W_A, CR_09940W_A, CR_10140W_A, CR_10420W_A, CR_10470C_A, CR_10830C_A, CSI2,
CSO99, CSP1, CSP37, CTA4, CTN1, CYB2, CYB5, CYC1, CYC3, CYS3, CYS4, CYT1, CYT2, DAG7, DAL52, DAO2, DBP2, DBP3, DBP5, DBP7, DED1, DED81, DIP2, DLD2, DNM1,
DOT4, DOT5, DQD1, DRS1, DUR35, EAF3, EBP1, ECM15, ECM17, ECM29, ECM38, ECM42, EFB1, EFT2, EGD1, EGD2, ELF1, ELP3, ENP2, ERB1, ERF1, ERG1, ERO1, FAD2, FAD3,
FCA1, FCR1, FCY23, FEN1, FESUR1, FET3, FGR23, FGR24, FLU1, FMA1, FMP45, FOX2, FRE10, FRS1, FUN12, FUR1, GAR1, GBP2, GCD11, GCD6, GCS1, GCV1, GCV2, GCV3, GDA1,
GDS1, GIR2, GIS2, GLK1, GLK4, GLN1, GLO2, GLT1, GND1, GPD1, GPD2, GPM1, GRE3, GRF10, GSC1, GST1, GST2, GST3, GUA1, GUK1, GUT2, HAL22, HAL9, HBR2, HBR3,
HCA4, HEM13, HEM2, HEM3, HGH1, HGT7, HGT8, HHT1, HIS1, HIS3, HIS4, HIS5, HIS7, HMT1, HNT1, HNT2, HOL2, HOM3, HOM6, HOS3, HRK1, HRT1, HSM3, HSP12, HSP30,
HSP31, ICL1, IDI1, IDP1, IFA4, IFD6, IFE1, IFE2, IFF11, IFF5, ILV2, ILV5, ILV6, IMH3, IPP1, ISN1, ITS1, ITS2, JEN2, JIP5, KAR4, KAR5, KRE30, KRE62, KRR1,
KRS1, KTI11, KTI12, LAB5, LDG3, LEU2, LEU4, LEU42, LHP1, LPG20, LYS12, LYS2, LYS22, LYS4, LYS9, MAK16, MAL2, MAM33, MBF1, MCI4, MDR1, MED11, MEP1, MEP2, MET1,
MET10, MET14, MET15, MET16, MET18, MET2, MET28, MET3, MET6, MIA40, MIG1, MIR1, MIS11, MIS12, MLS1, MMS21, MNN22, MNN4, MNN45, MODF, MOH1, MP65, C5_01700W_A, MRF1, MRP17,
MRPL27, MRPL3, MRPL40, MRPL8, MRR1, MRS2, MRS7, MRT4, MRV1, MRV8, MSN4, MSS116, MVB12, NAD2, NAD5, NAD6, NAP1, NBP2, NCE103, NCS2, NDH51, NEP1, NHP2, NIP1, NIP7,
NMA111, NMD3, NMD5, NOC2, NOC4, NOG1, NOG2, NOP1, NOP10, NOP13, NOP15, NOP4, NOP5, NOP6, NOP8, NRG1, NRP1, NTH1, NUC2, NUO2, OAC1, OPI1, OPT5, OSM1, OSM2,
OYE22, OYE32, PAD1, PAM18, PAN6, PBP2, PBR1, PCD1, PDB1, PDC11, PDK2, PDX3, PES1, PET9, PEX11, PEX19, PEX2, PEX6, PFK1, PFK2, PGA14, PGA17, PGA30, PGA31, PGA56,
PGA60, PHHB, PHO114, PHO84, PIR1, PLB2, PMA1, PNC1, PNG2, POP2, POT1, POX1, PRM9, PRN3, PRN4, PRS1, PRT1, PRX1, PRY1, PTC2, PTH2, PUS7, PWP1, PXP2, PZF1,
QCR2, QCR7, QCR8, QCR9, QDR1, QDR2, RAD23, RAS2, RAT1, RBK1, RBR1, RBR2, RBR3, RCH1, RDN18, RDN25, RDN58, REI1, RHD1, RHD2, RHD3, RHR2, RIM2, RIO2, RIP1,
RLI1, RLP24, RME1, RMP1, RNR3, ROA1, ROD1, RPA190, RPB8, RPC31, RPC40, RPF2, RPG1A, RPL10, RPL10A, RPL11, RPL12, RPL13, RPL14, RPL15A, RPL16A, RPL17B, RPL18, RPL19A, RPL2,
RPL20B, RPL21A, RPL23A, RPL24A, RPL25, RPL28, RPL3, RPL30, RPL32, RPL37B, RPL38, RPL39, RPL40B, RPL42, RPL43A, RPL4B, RPL5, RPL6, RPL7, RPL82, RPL8B, RPL9B, RPN4, RPO26, RPO41,
RPP0, RPP1A, RPP1B, RPP2A, RPP2B, RPS1, RPS10, RPS12, RPS13, RPS14B, RPS15, RPS16A, RPS17B, RPS19A, RPS20, RPS21, RPS22A, RPS23A, RPS24, RPS25B, RPS26A, RPS27, RPS27A, RPS28B, RPS3,
RPS30, RPS42, RPS4A, RPS5, RPS6A, RPS7A, RPS8A, RPS9B, RRN11, RRN3, RRP15, RRP42, RRP9, RRS1, RTA3, RTG1, RVS162, SAH1, SAM2, SAP10, SAP3, SAS10, SDA1, SDH12, SDH2,
